J 113397
organism not stated, Comparative Toxicogenomics Database, MeSH C402921

Interactions in context:
- J 113397 binds to and results in decreased activity of OPRL1 protein (PMID 16237164, 19945794, 20950413)
